ACAD9, acyl-CoA dehydrogenase family, member 9 (Macaca mulatta)

Lipid-related gene in the LIPID MAPS Proteome Database (LMP013687). Gene ID 704527. UniProt F7HEB7, F7HE77.

Alternate names: acyl-CoA dehydrogenase family, member 9; acyl-Coenzyme A dehydrogenase family, member 9;
Map Location: chromosome:11
Similarity: Belongs to the acyl-CoA dehydrogenase family.
GO function: acyl-CoA dehydrogenase activity (IEA); flavin adenine dinucleotide binding (IEA)
GO component: dendrite (IEA); mitochondrion (IEA); nucleus (IEA)
Domains: Acyl-CoA dehydrogenase, conserved site; Acyl-CoA dehydrogenase/oxidase C-terminal; Acyl-CoA dehydrogenase/oxidase, N-terminal; Acyl-CoA dehydrogenase/oxidase, N-terminal and middle domain; Acyl-CoA oxidase/dehydrogenase, central domain